Organism: Bacillus subtilis 168
Source: SubtiWiki functional category

Genes and their functions:
- blyA (BSU_21410): SPß-mediated lysis
   product: N-acetylmuramoyl-L-alanine amidase
   EC: 3.5.1.28
   reaction: Hydrolyzes the link between N-acetylmuramoyl residues and L-amino acid residues in certain cell-wall glycopeptides (according to UniProt)
   localization: secreted (according to UniProt)
- cwlA (BSU_25900): minor autolysin
   product: N-acetylmuramoyl-L-alanine amidase
   EC: 3.5.1.28
   reaction: Hydrolyzes the link between N-acetylmuramoyl residues and L-amino acid residues in certain cell-wall glycopeptides (according to UniProt)
- cwlC (BSU_17410): mother cell lysis
   product: N-acetylmuramoyl-L-alanine amidase
   EC: 3.5.1.28
   reaction: Hydrolyzes the link between N-acetylmuramoyl residues and L-amino acid residues in certain cell-wall glycopeptides (according to UniProt)
   localization: secreted (according to Swiss-Prot)
- cwlD (BSU_01530): spore cortex peptidoglycan synthesis
   product: N-acetylmuramoyl-L-alanine amidase
   EC: 3.5.1.28
   reaction: formation of muramic acid delta-lacton in spore cortex peptidoglycan [PMID 14679227]; hydrolyzes the link between N-acetylmuramoyl residues and L-amino acid residues in spore peptidoglycan [PMID 40875325]
   localization: secreted (according to Swiss-Prot)
- cwlH (BSU_25710): cell wall metabolism
   product: N-acetylmuramoyl-L-alanine amidase
   EC: 3.5.1.28
   reaction: Hydrolyzes the link between N-acetylmuramoyl residues and L-amino acid residues in certain cell-wall glycopeptides (according to UniProt)
   localization: secreted (according to UniProt)
- cwlK (BSU_02810): cell wall turnover
   product: peptidoglycan hydrolytic L,D-endopeptidase
   reaction: cleaves the peptide bond between L-Ala (position 1 in the peptioglycan peptide) and D-Glu (position 2) [PMID 18266855]
   localization: cell membrane [PMID 17588176]
- cwlO (BSU_34800): cell wall synthesis, cell elongation
   product: endopeptidase-type autolysin
   reaction: cleaves the peptide bond between D-Glu (position 2 in the peptioglycan peptide) and m-diamino pimelic acid (position 3) [PMID 18266855]; degradation of gamma-polyglutamic acid [PMID 29458655]
   effectors: cwlO requires activation by ftsE-ftsX [PMID 23869552, 23855774]; activity requires functional mbl [PMID 23869552]; both enzymatic activities are inhibited by interaction with iseA [PMID 29458655]
   localization: extracellular (signal peptide) [PMID 18957862]; localizes to the outer lateral sidewall of the cell (via the N-terminal domain) [PMID 22139507]; cell membrane in a ftsX-dependent manner [PMID 23869552]
- cwlP (BSU_21350): cell wall turnover
   product: cell wall hydrolase
   reaction: hydrolyzes the peptidoglycan and cell wall of B. subtilis [PMID 20980266]
   localization: cell membrane (according to Swiss-Prot)
- cwlS (BSU_19410): cell separation
   product: D,L-endopeptidase, peptidoglycan hydrolase
   reaction: cleaves the peptide bond between D-Glu (position 2 in the peptioglycan peptide) and m-diamino pimelic acid (position 3) [PMID 18266855]; degradation of gamma-polyglutamic acid [PMID 29458655]; Hydrolysis of gamma-D-glutamyl bonds to the L-terminus (position 7) of meso-diaminopimelic acid (meso-A(2)pm) in 7-(L-Ala-gamma-D-Glu)-meso-A(2)pm and 7-(L-Ala-gamma-D-Glu)-7-(D-Ala)-meso-A(2)pm. It is required that the D-terminal amino and carboxy groups of meso-A(2)pm are unsubstituted (according to UniProt)
   effectors: both enzymatic activities are inhibited by interaction with iseA [PMID 29458655]
   localization: localizes to cell septa and poles [PMID 22139507]
- cwlT (BSU_04970): conjugative transfer of ICEBs1
   product: cell wall hydrolase
   reaction: hydrolysis of peptidoglycan (linkage between N-acetylmuramic acid and N-acetylglucosamine and bond between D--glutamate and meso-diaminopimelic acid) [PMID 18305117]; degradation of gamma-polyglutamic acid [PMID 29458655]
   effectors: both enzymatic activities are inhibited by interaction with iseA [PMID 29458655]
   localization: secreted (with signal peptide) [PMID 24532767]; may be a lipoprotein, but the lipid anchor is not required for function [PMID 24532767]
- iseA (BSU_18380): protection against cell envelope stress
   product: inhibitor of autolysins
   localization: secreted [PMID 34871030]
- lytA (BSU_35640): autolysis
   product: secretion of major autolysin lytC
   localization: cell membrane (according to UniProt)
- lytB (BSU_35630): autolysis
   product: modifier protein of major autolysin lytC
   localization: cell membrane (according to UniProt)
- lytC (BSU_35620): major autolysin, cell separation, wall turnover
   product: N-acetylmuramoyl-L-alanine amidase
   EC: 3.5.1.28
   reaction: Hydrolyzes the link between N-acetylmuramoyl residues and L-amino acid residues in certain cell-wall glycopeptides (according to UniProt)
   localization: secreted (according to Swiss-Prot); for an analysis of motion of lytC, see [PMID 38381561]
- lytD (BSU_35780): minor autolysin, cell separation
   product: peptidoglycan N-acetylglucosaminidase
   EC: 3.2.1.96
   reaction: hydrolysis of the glycosidic bond between N-acetyl--d-glucosamine residues and adjacent monosaccharides [PMID 18266855]; Endohydrolysis of the N,N'-diacetylchitobiosyl unit in high-mannose glycopeptides and glycoproteins containing the -(Man(GlcNAc)(2))Asn-structure. One N-acetyl-D-glucosamine residue remains attached to the protein, the rest of the oligosaccharide is released intact (according to UniProt)
   localization: extracellular (signal peptide) [PMID 18957862]
- lytE (BSU_09420): major autolysin, cell elongation and separation
   product: cell wall hydrolase (major autolysin),endopeptidase-type autolysin
   EC: 3.4.-.-
   reaction: cleaves the peptide bond between D-Glu (position 2 in the peptioglycan peptide) and m-diamino pimelic acid (position 3) [PMID 18266855]; degradation of gamma-polyglutamic acid [PMID 29458655]
   effectors: activity requires functional mreB and mreBH [PMID 23869552, 16950129]; both enzymatic activities are inhibited by interaction with iseA [PMID 29458655]; activity is inhibited by Mg2+ [PMID 35064120]
   localization: binds the cell wall [PMID 21261835]; localizes to cell septa, poles and lateral sidewall of the cell (via the N-terminal domain) [PMID 22139507]; localization to lateral cell wall depends on the interaction with mreBH [PMID 23869552]
- lytF (BSU_09370): cell separation
   product: gamma-D-glutamate-meso-diaminopimelate muropeptidase (minor autolysin)
   EC: 3.4.-.-
   reaction: cleaves the peptide bond between D-Glu (position 2 in the peptioglycan peptide) and m-diamino pimelic acid (position 3) [PMID 18266855]; degradation of gamma-polyglutamic acid [PMID 29458655]
   effectors: both enzymatic activities are inhibited by interaction with iseA [PMID 29458655]
   localization: secreted (according to Swiss-Prot); localizes to cell septa and poles on the vegetative cell surface, this depends on the presence of lipoteichoic acids (ltaS) [PMID 25288647, 22139507]; for an analysis of motion of lytF, see [PMID 38381561]
- lytG (BSU_31120): cell wall turnover
   product: peptidoglycan N-acetylglucosaminidase
   reaction: hydrolysis of the glycosidic bond between N-acetyl-β-d-glucosamine residues and adjacent monosaccharides [PMID 18266855]
   localization: secreted (according to Swiss-Prot)
- lytS (BSU_28930): control of pyruvate utilization
   product: two-component sensor kinase
   reaction: ATP + L-histidine => ADP + N-phospho-L-histidine (according to UniProt)
   modification: autophosphorylation on a His residue
   localization: membrane (putative, due to presence of 5 membrane-spanning domains, according to Uniprot)
- lytT (BSU_28920): control of pyruvate utilization
   product: two-component response regulator
   modification: phosphorylated on Asp by lytS
   localization: cytoplasm (according to UniProt)
- pbpE (BSU_34440): endopeptidase
   product: penicillin-binding protein PBP 4*
   localization: cell membrane (according to UniProt); distinct foci and bands at cell periphery [PMID 15758244]
- xepA (BSU_12780): phage release
   product: PBSX prophage lytic exoenzyme
   localization: extracellular (no signal peptide) [PMID 18957862]
- xlyA (BSU_12810): PBSX prophage-mediated lysis
   product: N-acetylmuramoyl-L-alanine amidase
   EC: 3.5.1.28
   reaction: Hydrolyzes the link between N-acetylmuramoyl residues and L-amino acid residues in certain cell-wall glycopeptides (according to UniProt)
   localization: extracellular (no signal peptide) [PMID 18957862]
- xlyB (BSU_12460): PBSX prophage-mediated lysis
   product: N-acetylmuramoyl-L-alanine amidase
   EC: 3.5.1.28
   reaction: Hydrolyzes the link between N-acetylmuramoyl residues and L-amino acid residues in certain cell-wall glycopeptides (according to UniProt)
   localization: secreted (according to UniProt)
- yocH (BSU_19210): cell wall turnover
   product: peptidoglycan hydrolase
   localization: extracellular (signal peptide) [PMID 18957862]

The category is: Autolysis

Parent categories: Cellular processes > Cell envelope and cell division > Cell wall degradation/ turnover
